# Glycosyltransferase family 6
Organism: Homo sapiens
Source: HGNC, mainclass

Members (4):
1. A3GALT2, ABO, GBGT1, GLT6D1